Curated chemical-gene interactions, Comparative Toxicogenomics Database
Organism: Homo sapiens

The compound results in decreased activity of protein:
- STS (PMID 12413846)

Interactions in context:
- the compound binds to and results in decreased activity of ESR1 protein (PMID 18976723)

Compound: ZK 164015 (MeSH C403253)
